Source: MetaCyc pathway diagram

Processes:
1. NAD+ + cyclohexanol => cyclohexanone + NADH + H+
   catalysed by: ChnA
2. NADPH + O2 + cyclohexanone + H+ => H2O + ε-caprolactone + NADP+
   catalysed by: ChnB
3. H2O + ε-caprolactone => H+ + 6-hydroxyhexanoate
   catalysed by: ChnC
4. NAD+ + 6-hydroxyhexanoate => H+ + 6-oxohexanoate + NADH
   catalysed by: ChnD
5. H2O + 6-oxohexanoate + NADP+ => adipate + NADPH + 2 H+
   catalysed by: ChnE; NylE

The pathway described above is: cyclohexanol degradation

Identifier: CYCLOHEXANOL-OXIDATION-PWY
